Compound: 3,5-Dihydroxyanthranilate
KEGG compound C11465
Also called: 3,5-Dihydroxyanthranilic acid

[Properties]
  Formula: C7H7NO4
  Exact mass: 169.0375
  Mol weight: 169.1348

[Cross-references]
  PubChem: 13636
  ChEBI: 1403
  NIKKAJI: J88.808G
